# PeBoW complex
Organism: Homo sapiens
Complex Portal accession: CPX-2846
Also called: Pes1-Bop1-Wdr12 complex

Role in coordinating ribosome biogenesis with cell cycle progression, required for pre-rRNA processing and the maturation of the 60S ribosomal subunit. Forms an extensive protein-protein and protein-RNA interaction network within early ribosome assembly intermediates in the nucleolus, thereby potentially serving as a hub for stabilizing or remodeling ribonucleoprotein neighborhoods during 60S subunit biogenesis

Gene Ontology: PeBoW complex (GO:0070545); rRNA processing (GO:0006364); ribosomal large subunit biogenesis (GO:0042273)

Components:
- PES1 (Pescadillo homolog, UniProt O00541)
- BOP1 (Ribosome biogenesis protein BOP1, UniProt Q14137)
- WDR12 (Ribosome biogenesis protein WDR12, UniProt Q9GZL7)

Reactome: R-HSA-6791214
Evidence: physical interaction evidence used in manual assertion (ECO:0000353); intact:EBI-2491095
References: PMID 24120868, PMID 17353269